Reaction: 2 oxidized [2Fe-2S]-[ferredoxin] + N-formylmethanofuran + H2O = 2 reduced [2Fe-2S]-[ferredoxin] + CO2 + methanofuran
Not balanced or not checked.
Compounds:
- oxidized [2Fe-2S]-[ferredoxin] (MNXM1089881; rheaG:10000)
- N-formylmethanofuran (MNXM726625; chebi:57727), C35H39N4O16, charge -5, SMILES O=CNCC1=CC(COC2=CC=C(CCNC(=O)CC[C@H](NC(=O)CC[C@H](NC(=O)CC[C@H](C(=O)[O-])[C@@H](CCC(=O)[O-])C(=O)[O-])C(=O)[O-])C(=O)[O-])C=C2)=CO1
- H2O (WATER; mnx:WATER), H2O, charge 0, SMILES [H]O[H]
- reduced [2Fe-2S]-[ferredoxin] (MNXM1089882; rheaG:10001)
- CO2 (MNXM13; chebi:16526), CO2, charge 0, SMILES O=C=O
- methanofuran (MNXM162764; chebi:58151), C34H40N4O15, charge -4, SMILES [NH3+]CC1=CC(COC2=CC=C(CCNC(=O)CC[C@H](NC(=O)CC[C@H](NC(=O)CC[C@H](C(=O)[O-])[C@@H](CCC(=O)[O-])C(=O)[O-])C(=O)[O-])C(=O)[O-])C=C2)=CO1

The same reaction in each source database:
- Rhea: N-formylmethanofuran + 2 oxidized [2Fe-2S]-[ferredoxin] + H2O = methanofuran + 2 reduced [2Fe-2S]-[ferredoxin] + CO2 + H(+)

Names: formylmethanofuran dehydrogenase
EC numbers: 1.2.7.12 (formylmethanofuran dehydrogenase)
Source identifiers: Rhea 19841
MetaNetX MNXR166050
